GABRA2+GABRB3+GABRG2
Organism: Homo sapiens
Identifier: complex of P18507_P28472_P47869

Regulation collected from pathway and interaction resources:
GAD1+SLC32A1 complex acts on GABRA2+GABRB3+GABRG2 [CellChatDB, CellPhoneDB; PMID 23038269, 34417930]
GAD1+SLC6A1 complex acts on GABRA2+GABRB3+GABRG2 [CellChatDB, CellPhoneDB; PMID 23038269, 34417930]
GAD1+SLC6A11 complex acts on GABRA2+GABRB3+GABRG2 [CellChatDB, CellPhoneDB; PMID 23038269, 34417930]
GAD1+SLC6A12 complex acts on GABRA2+GABRB3+GABRG2 [CellChatDB, CellPhoneDB; PMID 23038269, 34417930]
GAD1+SLC6A13 complex acts on GABRA2+GABRB3+GABRG2 [CellChatDB, CellPhoneDB; PMID 23038269, 34417930]
GAD1+SLC6A6 complex acts on GABRA2+GABRB3+GABRG2 [CellChatDB, CellPhoneDB; PMID 23038269, 34417930]
GAD1+SLC6A8 complex acts on GABRA2+GABRB3+GABRG2 [CellChatDB, CellPhoneDB; PMID 23038269, 34417930]
GAD2+SLC32A1 complex acts on GABRA2+GABRB3+GABRG2 [CellChatDB, CellPhoneDB; PMID 23038269, 34417930]
GAD2+SLC6A1 complex acts on GABRA2+GABRB3+GABRG2 [CellChatDB, CellPhoneDB; PMID 23038269, 34417930]
GAD2+SLC6A11 complex acts on GABRA2+GABRB3+GABRG2 [CellChatDB, CellPhoneDB; PMID 23038269, 34417930]
GAD2+SLC6A12 complex acts on GABRA2+GABRB3+GABRG2 [CellChatDB, CellPhoneDB; PMID 23038269, 34417930]
GAD2+SLC6A13 complex acts on GABRA2+GABRB3+GABRG2 [CellChatDB, CellPhoneDB; PMID 23038269, 34417930]
GAD2+SLC6A6 complex acts on GABRA2+GABRB3+GABRG2 [CellChatDB, CellPhoneDB; PMID 23038269, 34417930]
GAD2+SLC6A8 complex acts on GABRA2+GABRB3+GABRG2 [CellChatDB, CellPhoneDB; PMID 23038269, 34417930]

Intercellular roles and location: cell surface, intracellular, ion channel, plasma membrane, receptor, transmembrane, transporter